# RIN1-STAM2-EGFR complex, EGF stimulated

Organism: Homo sapiens

## Subunits
Epidermal growth factor receptor (EGFR, UniProt P00533), EC 2.7.10.1. Isoform 2 may act as an antagonist of EGF action
Ras and Rab interactor 1 (RIN1, UniProt Q13671). Ras effector protein, which may serve as an inhibitory modulator of neuronal plasticity in aversive memory formation. Can affect Ras signaling at different levels. First, by competing with RAF1 protein for binding to activated Ras. Second, by enhancing signaling from ABL1 and ABL2, which regulate cytoskeletal remodeling. Third, by activating RAB5A, possibly by functioning as a guanine nucleotide exchange factor (GEF) for RAB5A, by exchanging bound GDP for free GTP, and facilitating Ras-activated receptor endocytosis
Signal transducing adapter molecule 2 (STAM2, UniProt O75886). Involved in intracellular signal transduction mediated by cytokines and growth factors. Upon IL-2 and GM-CSL stimulation, it plays a role in signaling leading to DNA synthesis and MYC induction. May also play a role in T-cell development. Involved in down-regulation of receptor tyrosine kinase via multivesicular body (MVBs) when complexed with HGS (ESCRT-0 complex). The ESCRT-0 complex binds ubiquitin and acts as sorting machinery that recognizes ubiquitinated receptors and transfers them to further sequential lysosomal sorting/trafficking processes (By similarity).